Curated chemical-gene interactions, Comparative Toxicogenomics Database
Organism: Rattus norvegicus

Interactions in context:
- the compound inhibits the reaction [CYLD protein affects the reaction [Palmitic Acid results in decreased expression of CCND1 protein]] (PMID 34774660)
- the compound inhibits the reaction [CYLD protein affects the reaction [Palmitic Acid results in increased expression of SQSTM1 protein]] (PMID 34774660)
- the compound inhibits the reaction [CYLD protein affects the reaction [Palmitic Acid results in increased phosphorylation of GSK3B protein]] (PMID 34774660)

Compound: PKF115-584 (MeSH C538949)
